sphingosine kinase
Rhea reaction RHEA:35847

Enzyme classification: EC 2.7.1.91, sphingosine kinase
Equation: sphing-4-enine + ATP = sphing-4-enine 1-phosphate + ADP + H(+)
Left side:
- sphing-4-enine [sphingosine(1+)]: CHEBI:57756; formula C18H38NO2, charge 1; SMILES CCCCCCCCCCCCC/C=C/[C@@H](O)[C@@H]([NH3+])CO
- ATP [ATP(4−)]: CHEBI:30616; formula C10H12N5O13P3, charge -4; SMILES Nc1ncnc2c1ncn2[C@@H]1O[C@H](COP(=O)([O-])OP(=O)([O-])OP(=O)([O-])[O-])[C@@H](O)[C@H]1O
Right side:
- sphing-4-enine 1-phosphate [sphingosine 1-phosphate(1−)]: CHEBI:60119; formula C18H37NO5P, charge -1; SMILES CCCCCCCCCCCCC/C=C/[C@@H](O)[C@@H]([NH3+])COP(=O)([O-])[O-]
- ADP [ADP(3−)]: CHEBI:456216; formula C10H12N5O10P2, charge -3; SMILES Nc1ncnc2c1ncn2[C@@H]1O[C@H](COP(=O)([O-])OP(=O)([O-])[O-])[C@@H](O)[C@H]1O
- H(+) [hydron]: CHEBI:15378; formula H, charge 1; SMILES [H+]
Reaction SMILES (left to right): CCCCCCCCCCCCC/C=C/[C@@H](O)[C@@H]([NH3+])CO.NC1=NC=NC2=C1N=CN2[C@@H]1O[C@H](COP(=O)([O-])OP(=O)([O-])OP(=O)([O-])[O-])[C@@H](O)[C@H]1O>>CCCCCCCCCCCCC/C=C/[C@@H](O)[C@@H]([NH3+])COP(=O)([O-])[O-].NC1=NC=NC2=C1N=CN2[C@@H]1O[C@H](COP(=O)([O-])OP(=O)([O-])[O-])[C@@H](O)[C@H]1O.[H+]
Status: approved, chemically balanced.
Gene Ontology function: GO:0008481 sphingosine kinase activity
Cross-references: MetaCyc RXN3DJ-11417; KEGG R01926
Specific form of: a sphingoid base + ATP = a sphingoid 1-phosphate + ADP + H(+) (RHEA:51496)

Enzymes curated in Swiss-Prot (5 proteins, 3 organisms):
- Homo sapiens (Human): SPHK2, Sphingosine kinase 2 (Q9NRA0; physiological direction left-to-right; experimental; PMID:10751414); SPHK1, Sphingosine kinase 1 (Q9NYA1; physiological direction left-to-right; experimental; PMID:10802064, PMID:11923095)
- Mus musculus (Mouse): Sphk1, Sphingosine kinase 1 (Q8CI15; experimental; PMID:9726979); Sphk2, Sphingosine kinase 2 (Q9JIA7; physiological direction left-to-right; experimental; PMID:10751414)
- Rattus norvegicus (Rat): Sphk1, Sphingosine kinase 1 (Q91V26; by similarity)

Literature: PMID:10947957, PMID:10751414, PMID:21330371, PMID:11923095, PMID:31916624, PMID:10802064
